Morris1981_MuscleFibre_Voltage_reduced (BioModels BIOMD0000000280)

Organism: Balanus nubilus
Publication: PMID 7260316
Annotated as: GO:0001508

This is the reduced model of the voltage oscillations in barnacle muscle fibers, generally known as the Morris-Lecar model (eg. wikipedia), described in the article:
Voltage oscillations in the barnacle giant muscle fiber.
Morris C, Lecar H. Biophys J. 1981 Jul;35(1):193-213. PubmedID:7260316; DOI:10.1016/S0006-3495(81)84782-0
Abstract:
Barnacle muscle fibers subjected to constant current stimulation produce a variety of types of oscillatory behavior when the internal medium contains the Ca++ chelator EGTA. Oscillations are abolished if Ca++ is removed from the external medium, or if the K+ conductance is blocked. Available voltage-clamp data indicate that the cell's active conductance systems are exceptionally simple. Given the complexity of barnacle fiber voltage behavior, this seems paradoxical. This paper presents an analysis of the possible modes of behavior available to a system of two noninactivating conductance mechanisms, and indicates a good correspondence to the types of behavior exhibited by barnacle fiber. The differential equations of a simple equivalent circuit for the fiber are dealt with by means of some of the mathematical techniques of nonlinear mechanics. General features of the system are (a) a propensity to produce damped or sustained oscillations over a rather broad parameter range, and (b) considerable latitude in the shape of the oscillatory potentials. It is concluded that for cells subject to changeable parameters (either from cell to cell or with time during cellular activity), a system dominated by two noninactivating conductances can exhibit varied oscillatory and bistable behavior.
The model consists of the differential equations (9) and (2) given on pages 205 and 196 of the article. There seems to be a typo in the figure caption of figure 9. Using V2 = 15 instead of -15 allows to reproduce the results.
Originally created by libAntimony v1.4 (using libSBML 3.4.1)

Compartments: musclefiber (size 1) FMA:30316

Rules and equations
- Minf = (1 + tanh((V - V1) / V2)) / 2
- d(V)/dt = (Iapp - gL * (V - VL) - gCa * Minf * (V - VCa) - gK * N * (V - VK)) / C
- Ninf = (1 + tanh((V - V3) / V4)) / 2
- lambdaN = lambdaN_bar * cosh((V - V3) / (2 * V4))
- d(N)/dt = lambdaN * (Ninf - N)

Parameters
V = -50 mV; V1 = 10 mV; V2 = 15 mV; V3 = -1 mV; V4 = 14.5 mV; lambdaN_bar = 0.0666667 per ms; Iapp = 300 microA per cm2; gL = 2 mS per cm2; VL = -50 mV; gCa = 4 mS per cm2; VCa = 100 mV; gK = 8 mS per cm2
N; VK = -70 mV; C = 20 microF per cm2

Initial assignments
- N = (1 + tanh((V - V3) / V4)) / 2